Organism: Arabidopsis thaliana
Source: AraCyc PMN 17

Reaction steps:
1. D-arabinofuranose 5-phosphate + H2O + phosphoenolpyruvate => 3-deoxy-D-manno-octulosonate 8-phosphate + phosphate (EC 2.5.1.55)
   enzyme: 3-deoxy-8-phosphooctulonate synthase, encoded by AT1G16340
2. 3-deoxy-D-manno-octulosonate 8-phosphate + H2O => 3-deoxy-α-D-manno-2-octulosonate + phosphate (EC 3.1.3.45)
   no enzyme is linked to this step in the database
3. 3-deoxy-α-D-manno-2-octulosonate + CTP => CMP-3-deoxy-β-D-manno-octulosonate + pyrophosphate (EC 2.7.7.38)
   enzyme: 3-deoxy-manno-octulosonate cytidylyltransferase, encoded by AT1G53000

Genes (3): ATKDSA2, CKS, AtkdsA1

The pathway described above is: CMP-KDO biosynthesis II (from D-arabinose 5-phosphate)

Identifier: PWY-5111
Pathway class: CMP-sugar Biosynthesis; CMP-3-deoxy-D-manno-octulosonate Biosynthesis
References: PMID 10829033, 12754267, 12970500, 15070398, 11050325

Summary:
General Information: The acid sugar 3-deoxy-D-manno-octulosonate (KDO), in addition to being an important component of the lipopolysaccharides of Gram-negative bacteria, is also a component of the rhamnogalacturonan II (RGII) pectin fraction of the primary cell walls of most higher plants, including dicots, monocots and gymnosperms [PMID 7958328, 9779594]. To date, the specific contribution of KDO to RGII function, as well as the pathway leading to the synthesis, activation and incorporation of KDO into this polysaccharide remain largely unknown. In order to be incorporated into cell wall polymers, KDO requires to be activated; free KDO cannot be directly incorporated. This activation occurs through the unusual coupling of KDO to the monophosphonucleotide CMP, rather than to the more common diphosphonucleotides [PMID 11050325]. Enzymatic steps: The first two steps of this pathway deal with the formation of KDO from D-arabinose 5-phosphate. The first reaction is catalyzed by a family of genes called KDOPS (3-deoxy-D-manno-octulosonate-8-phosphate synthase). The bacterial KDOPSs are grouped in two classes: Class I and Class II. It has been proposed that the plant KDOPSs belong to a third class (stable against thermal denaturation, dimeric and non-metallo-enzymes) [PMID 15070398]. No plant enzymes have yet been shown to catalyze reaction EC 3.1.3.45 [PMID 15070398]. The last step of the pathway corresponds to the activation step of KDO. This step is catalyzed by a 3-deoxy-manno-octulosonate cytidylyltransferase called CMP-KDO synthetase (CKS). To date the only characterized representative of plant CKSs is the maize ZmCKS [PMID 10829033]. Note on this pathway variant: This pathway is almost identical to its bacterial variant (CMP-3-deoxy-D-manno-octulosonate biosynthesis). The difference lies in the first step. Indeed, in plants (represented in this pathway), the origin of D-arabinose 5-phosphate is unknown and it was therefore judged inappropriate to include the isomerisation step of D-ribulose 5-phosphate into D-arabinose 5-phosphate in this pathways. This conversion, however, has not been disproved; but remains to be ascertained in plants.
